Fluorescent Dyes
Rattus norvegicus, Comparative Toxicogenomics Database, MeSH D005456

Interactions in context:
- ABCB1A protein results in increased export of Fluorescent Dyes (PMID 20410605)
- palmatine inhibits the reaction [ABCB1A protein results in increased export of Fluorescent Dyes] (PMID 20410605)

Effects on cell and tissue processes:
- [bis(4-nitrophenyl)phosphate results in decreased chlorinated hydrocarbon catabolic process] which results in decreased hydrolysis of Fluorescent Dyes, in Microsomes, Liver (PMID 28647665)
- [Loperamide results in decreased chlorinated hydrocarbon catabolic process] which results in decreased hydrolysis of Fluorescent Dyes, in Microsomes, Liver (PMID 28647665)
- [Fluorescent Dyes binds to Hydrogen Peroxide] which results in increased hydrogen peroxide catabolic process, in Pars Compacta (PMID 34958835)
- [Fluorescent Dyes binds to Hydrogen Peroxide] inhibits the reaction [Oxidopamine results in increased positive regulation of neuron death], in Pars Compacta, Dopaminergic Neurons (PMID 34958835)
- [Berberine results in increased xenobiotic detoxification by transmembrane export across the plasma membrane] which results in increased export of Fluorescent Dyes, in Fibroblasts, Cell Line (PMID 20410605)
- [Berberine results in increased xenobiotic detoxification by transmembrane export across the plasma membrane] which results in increased export of Fluorescent Dyes, in Hepatocytes, Cell Line, Tumor (PMID 20410605)
- [coptisine results in increased xenobiotic detoxification by transmembrane export across the plasma membrane] which results in increased export of Fluorescent Dyes, in Muscle, Smooth, Vascular, Cell Line (PMID 20410605)
- [coptisine results in increased xenobiotic detoxification by transmembrane export across the plasma membrane] which results in increased export of Fluorescent Dyes, in Fibroblasts, Cell Line (PMID 20410605)
- [coptisine results in increased xenobiotic detoxification by transmembrane export across the plasma membrane] which results in increased export of Fluorescent Dyes, in Hepatocytes, Cell Line, Tumor (PMID 20410605)
